# Mecamylamine hydrochloride (USP)
KEGG drug D00611
Also called: Inversine (TN)

## Properties
* Formula: C11H21N. HCl
* Exact mass: 203.1441
* Mol weight: 203.75

## Efficacy
* Antihypertensive

## Diseases
* Essential hypertension

## Targets
* nicotinic cholinergic receptor antagonist [HSA:1134 1135 1136 1137
* 1138 8973 1139 55584 57053 1140 1141 1142 1143 1144 1145 1146]

## Pathways of the targets
* Neuroactive ligand-receptor interaction (hsa04080)
* Cholinergic synapse (hsa04725)

## Interactions
* Drug interaction

## Class
* Cardiovascular agent
* DG01695  Ganglion-blocking antiadrenergic

## Classification
* Anatomical Therapeutic Chemical (ATC) classification > C CARDIOVASCULAR SYSTEM > C02 ANTIHYPERTENSIVES > C02B ANTIADRENERGIC AGENTS, GANGLION-BLOCKING > C02BB Secondary and tertiary amines > C02BB01 Mecamylamine
* USP drug classification > Cardiovascular Agents > Cardiovascular Agents, Other > Mecamylamine
* Drug groups > Cardiovascular agent > DG01695  Ganglion-blocking antiadrenergic > DG00252  Mecamylamine
* Target-based classification of drugs > Ion channels > Ligand-gated ion channels > Acetylcholine (nicotinic) > CHRN

## Comment
* Secondary amine
* ATC code: C02BB01
* Chemical structure group: DG00252
* Product (DG00252): D00611<US>

## Cross-references
* CAS: 826-39-1
* PubChem: 7847677
* LigandBox: D00611
